Network: Remethylation, Hcy to Met
KEGG network element N01630, Homo sapiens
Type: Reference

Definition:
Hcy+5-MTHF -- (BHMT1/2,MTR) -> Met+THF

Steps:
1) Hcy+5-MTHF (L-Homocysteine+5-Methyltetrahydrofolate) is converted or moved to Met+THF (L-Methionine+Tetrahydrofolate) by (BHMT1/2,MTR) (BHMT, BHMT2, MTR).

Metabolites:
* L-Homocysteine (C00155)
* 5-Methyltetrahydrofolate (C00440)
* L-Methionine (C00073)
* Tetrahydrofolate (C00101)

Genes:
* BHMT; betaine--homocysteine S-methyltransferase (GeneID 635)
* BHMT2; betaine--homocysteine S-methyltransferase 2 (GeneID 23743)
* MTR; 5-methyltetrahydrofolate-homocysteine methyltransferase (GeneID 4548)

Network maps:
* Methionine metabolism (nt06030)
* Folate metabolism (nt06038)

Pathways:
* Cysteine and methionine metabolism (hsa00270)
* One carbon pool by folate (hsa00670)

References:
* Brosnan JT and Brosnan ME. The sulfur-containing amino acids: an overview. J Nutr 136:1636S-1640S (2006) doi:10.1093/jn/136.6.1636S
